# Serine/threonine-protein kinase 10 (gene STK10, UniProt O94804, HMDBP01266, locus 5q35.1); also called Lymphocyte-oriented kinase

Organism: Homo sapiens
Type: enzyme
EC: 2.7.11.1
General function: Involved in protein kinase activity
Specific function: Can act on substrates such as myelin basic protein and histone 2A on serine and threonine residues
Domains: Pkinase (PF00069), PKK (PF12474)

## Associated metabolites
Adenosine triphosphate; ADP

## Gene Ontology
Function: purine nucleoside binding; catalytic activity; protein serine/threonine kinase activity; protein kinase activity; transferase activity; transferase activity, transferring phosphorus-containing groups; binding; kinase activity; nucleoside binding; adenyl nucleotide binding; adenyl ribonucleotide binding; atp binding
Process: phosphate metabolic process; cellular metabolic process; phosphorus metabolic process; protein amino acid phosphorylation; phosphorylation; metabolic process

## References
PMID 14702039, PMID 18669648, PMID 19690332, PMID 18691976, PMID 19369195, PMID 15302935, PMID 18088087, PMID 19413330, PMID 16964243, PMID 17974005, PMID 15372022, PMID 17344846, PMID 17192257, PMID 10199912, PMID 19367720, PMID 16175573